Organism: Leifsonia xyli subsp. xyli (strain CTCB07)

Sub-pathway: (S)-dihydroorotate from bicarbonate
Step 2 of 3: Aspartate carbamoyltransferase catalytic subunit, gene pyrB (Lxx11060), UniProt Q6AF88, EC 2.1.3.2
  carbamoyl phosphate + L-aspartate = N-carbamoyl-L-aspartate + phosphate + H(+) [RHEA:20013]
  Evidence for the pathway: by sequence model
Step 3 of 3: Dihydroorotase, gene pyrC (Lxx11070), UniProt Q6AF87, EC 3.5.2.3
  (S)-dihydroorotate + H2O = N-carbamoyl-L-aspartate + H(+) [RHEA:24296]
  Cofactors: Zn(2+)
  Function: Catalyzes the reversible cyclization of carbamoyl aspartate to dihydroorotate.
  Evidence for the pathway: by sequence model

Sub-pathway: orotate from (S)-dihydroorotate (quinone route)
Step 1 of 1: Dihydroorotate dehydrogenase (quinone), gene pyrD (Lxx15100), UniProt Q6AE78, EC 1.3.5.2
  (S)-dihydroorotate + a quinone = orotate + a quinol [RHEA:30187]
  Cofactors: FMN
  Location: Cell membrane; Peripheral membrane protein
  Evidence for the pathway: by sequence model

Pathway: UMP biosynthesis via de novo pathway (pyrimidine metabolism) in Leifsonia xyli subsp. xyli (strain CTCB07).
